Caption: (A) S-Nitrosylation plays a dynamic role in both normal and aberrant neuronal signal transduction pathways. Initially, activation of soluble guanylate cyclase, with consequent increase in production of cGMP, was identified as an NO-mediated signal transduction pathway. Additionally, peroxynitrite (ONOO−), derived from reaction of NO· and superoxide anion (O2−·), can mediate neurotoxicity in part via a protein posttranslational modification of tyrosine residues termed nitration. However, emerging evidence suggests that NO species mediate signal transduction predominantly via protein S-nitrosylation, a posttranslational redox modification of critical cysteine residues that affects protein activity and function. Under physiological conditions, NO is produced in neurons predominantly by nNOS, which is activated by calcium influx through NMDAR-associated ion channels. Extrasynaptic in addition to synaptic NMDARs can lead to NO production, particularly during excitotoxic injury when excessive NO is generated. This can lead to aberrant protein S-nitrosylation whereby cysteine residues, which would not ordinarily be S-nitrosylated by physiological levels of NO, undergo S-nitrosylation because of the high levels of NO generated in disease states.(B) S-Nitrosylation as a determinant of CNS disease progression. Physiological (normal) levels of NO can mediate neuroprotective effects, at least in part, by S-nitrosylating caspase and HDAC2. Additionally, during periods of moderate stress, NO can still facilitate protection of neurons, for instance, via S-nitrosylation of NMDARs to downregulate excessive activity, representing a negative feedback mechanism. However, persistent hyperactivation of neuronal NMDARs (predominantly extrasynaptic receptors) induces excessive stimulation of nNOS and thus increased production of NO that contributes to synaptic injury and cell death. Glial cells (astrocytes and microglia) can also generate high levels of NO via iNOS activity. We and others have reported evidence that overproduction of NO can be neurotoxic via aberrant S-nitrosylation of parkin, PDI, GAPDH, MMP-2/9, Cdk5, Drp1 and other proteins that contribute to accumulation of misfolded proteins, mitochondrial dysfunction, synaptic damage, and neuronal cell death.
Paper: Aberrant Protein S-Nitrosylation in Neurodegenerative Diseases. Tomohiro Nakamura, et al. Neuron. ;78(4):596-614. PMC3712898, F1
Pathway figure: Aberrant Protein S-Nitrosylation in Neurodegenerative Diseases
